A compound

Properties
  Formula: C9H21N5O2
  Exact mass: 231.1695
  Mol weight: 231.30

Reactions
  this compound <=> N1-(3-Aminopropyl)agmatine + CO2 (R13284, EC 4.1.1.127)
  this compound + NADP+ + H2O <=> Agmatine + L-Aspartate 4-semialdehyde + NADPH + H+ (R13291, EC 1.5.1.55)

Pathways
  Arginine and proline metabolism (map00330)
  Metabolic pathways (map01100)
  Biosynthesis of secondary metabolites (map01110)

Name of this compound: N1-[(S)-3-amino-3-carboxypropyl]agmatine
KEGG compound C22886
Also called: Carboxyaminopropylagmatine

Cross-references
  PubChem: 497620238
